MNXR120830: long-chain-acyl-CoA--trehalose acyltransferase

Reaction: alpha,alpha-trehalose + a long-chain fatty acyl-CoA = a 2-(long-chain-fatty acyl)-trehalose + CoA
Not balanced or not checked.
Compounds:
- alpha,alpha-trehalose (MNXM1364185; chebi:16551), C12H22O11, charge 0, SMILES OC[C@H]1O[C@H](O[C@H]2O[C@H](CO)[C@@H](O)[C@H](O)[C@H]2O)[C@H](O)[C@@H](O)[C@@H]1O
- a long-chain fatty acyl-CoA (MNXM734221; metacycM:Long-Chain-Acyl-CoAs), C34H55N7O17P3S*, charge -4, SMILES [*]CCCCCCCCCCCCC(=O)SCCNC(=O)CCNC(=O)[C@H](O)C(C)(C)COP(=O)([O-])OP(=O)([O-])OC[C@H]1O[C@@H](N2C=NC3=C2N=CN=C3N)[C@H](O)[C@@H]1OP(=O)([O-])[O-]
- a 2-(long-chain-fatty acyl)-trehalose (MNXM163656; metacycM:CPD-18702), C27H49O12*, charge 0, SMILES [*]CCCCCCCCCCCCCCC(=O)O[C@H]1[C@@H](O[C@H]2O[C@H](CO)[C@@H](O)[C@H](O)[C@H]2O)O[C@H](CO)[C@@H](O)[C@@H]1O
- CoA (MNXM727276; chebi:57287), C21H32N7O16P3S, charge -4, SMILES CC(C)(COP(=O)([O-])OP(=O)([O-])OC[C@H]1O[C@@H](N2C=NC3=C2N=CN=C3N)[C@H](O)[C@@H]1OP(=O)([O-])[O-])[C@@H](O)C(=O)NCCC(=O)NCCS
EC numbers: 2.3.1.279 (long-chain-acyl-CoA--trehalose acyltransferase)

The same reaction in each source database:
- MetaCyc RXN-17315: a long-chain fatty acyl-CoA + alpha,alpha-trehalose => a 2-(long-chain-fatty acyl)-trehalose + coenzyme A
- ModelSEED rxn47006: TRHL + Long-Chain-Acyl-CoAs = CoA + CPD-18702
